Curated chemical-gene interactions, Comparative Toxicogenomics Database
Organism: Homo sapiens

The compound results in decreased activity of protein:
- KCNH2 (PMID 28551711)

Compound: eletriptan (MeSH C115647)
